Fosfluconazole (JAN/INN)
KEGG drug D01429
Also called: Prodif (TN)

## Properties
- Formula: C13H13F2N6O4P
- Exact mass: 386.0704
- Mol weight: 386.25

## Efficacy
- Antifungal, Ergosterol biosynthesis inhibitor

## Targets
- sterol 14alpha-demethylase

## Pathways of the targets
- Steroid biosynthesis (ko00100)

## Interactions
- CYP inhibition: CYP2C19, CYP2C9, CYP3A4

## Class
- Antifungal
- DG01523  Triazole antifungal
- Metabolizing enzyme inhibitor
- DG01643  CYP2C9 inhibitor
- DG01933  CYP2C19 inhibitor
- DG02852  CYP3A/CYP3A4 inhibitor
- DG01522  CYP3A4 inhibitor

## Classification
- Anatomical Therapeutic Chemical (ATC) classification > D DERMATOLOGICALS > D01 ANTIFUNGALS FOR DERMATOLOGICAL USE > D01A ANTIFUNGALS FOR TOPICAL USE > D01AC Imidazole and triazole derivatives > D01AC15 Fluconazole
- Anatomical Therapeutic Chemical (ATC) classification > J ANTIINFECTIVES FOR SYSTEMIC USE > J02 ANTIMYCOTICS FOR SYSTEMIC USE > J02A ANTIMYCOTICS FOR SYSTEMIC USE > J02AC Triazole and tetrazole derivatives > J02AC01 Fluconazole
- USP drug classification > Antifungals > Fluconazole
- Therapeutic category of drugs in Japan > 6  Agents against pathologic organisms and parasites > 62  Chemotherapeutics > 629  Miscellaneous > 6290  Miscellaneous
- Drug groups > Antifungal > DG01523  Triazole antifungal > DG00371  Fluconazole
- Drug groups > Metabolizing enzyme inhibitor > DG01643  CYP2C9 inhibitor > DG00371  Fluconazole
- Drug groups > Metabolizing enzyme inhibitor > DG01933  CYP2C19 inhibitor > DG00371  Fluconazole
- Drug groups > Metabolizing enzyme inhibitor > DG02852  CYP3A/CYP3A4 inhibitor > DG01522  CYP3A4 inhibitor > DG00371  Fluconazole
- Antimicrobials > Antifungals > Ergosterol biosynthesis inhibitor > Triazole
- New drug approvals in Japan [br08318.html] > Drugs with new active ingredients
- Drug metabolizing enzymes and transporters [br08309.html] > Drug metabolizing enzymes
- Prodrugs [br08324.html]

## Comment
- Triazole derivative
- Active form of prodrug: Fluconazole
- Therapeutic category: 6290
- ATC code: D01AC15 J02AC01
- Chemical structure group: DG00371
- Product (DG00371): D00322<JP/US> D01429<JP>

## Cross-references
- CAS: 194798-83-9
- PubChem: 7848492
- ChEBI: 31634
- LigandBox: D01429
- J-GLOBAL: J1.645.469I
